MNXR205272: reaction in the MetaNetX namespace

Reaction: NADH + 6-oxoprostaglandin F1alpha + H(+) + H2O2 = prostaglandin F1alpha + O2 + NAD(+) + H2O
Mass and charge balanced.
Compounds:
- NADH (MNXM10; chebi:57945), C21H27N7O14P2, charge -2, SMILES NC(=O)C1=CN([C@@H]2O[C@H](COP(=O)([O-])OP(=O)([O-])OC[C@H]3O[C@@H](N4C=NC5=C4N=CN=C5N)[C@H](O)[C@@H]3O)[C@@H](O)[C@H]2O)C=CC1
- 6-oxoprostaglandin F1alpha (MNXM1103704; chebi:28158), C20H34O6, charge 0, SMILES CCCCC[C@H](O)/C=C/[C@@H]1[C@@H](CC(=O)CCCCC(=O)O)[C@@H](O)C[C@H]1O
- H(+) (MNXM1; mnx:PROTON), H, charge 1, SMILES [H+]
- H2O2 (MNXM732620; chebi:16240), H2O2, charge 0, SMILES [H]OO[H]
- prostaglandin F1alpha (MNXM1104805; chebi:28852), C20H36O5, charge 0, SMILES CCCCC[C@H](O)/C=C/[C@@H]1[C@@H](CCCCCCC(=O)O)[C@@H](O)C[C@H]1O
- O2 (MNXM735438; chebi:15379), O2, charge 0, SMILES O=O
- NAD(+) (MNXM8; chebi:57540), C21H26N7O14P2, charge -1, SMILES NC(=O)C1=CC=C[N+]([C@@H]2O[C@H](COP(=O)([O-])OP(=O)([O-])OC[C@H]3O[C@@H](N4C=NC5=C4N=CN=C5N)[C@H](O)[C@@H]3O)[C@@H](O)[C@H]2O)=C1
- H2O (WATER; mnx:WATER), H2O, charge 0, SMILES [H]O[H]

The same reaction in each source database:
- VMH HMR_1320: Hydrogen peroxide + h + Nicotinamide adenine dinucleotide - reduced + 6-oxo-prostaglandin F1alpha => Water + O2 + Nicotinamide adenine dinucleotide + prostaglandin-f1alpha
